MNXR119050: reaction in the MetaNetX namespace

Reaction: 2-oxopentanoate (MNXM4302) = 3-methyl-2-oxobutanoate (MNXM732866)
Mass and charge balanced.
Compounds:
- 2-oxopentanoate (MNXM4302; chebi:28644), C5H7O3, charge -1, SMILES CCCC(=O)C(=O)[O-]
- 3-methyl-2-oxobutanoate (MNXM732866; chebi:11851), C5H7O3, charge -1, SMILES CC(C)C(=O)C(=O)[O-]

The same reaction in each source database:
- MetaCyc RXN-14984: 3-methyl-2-oxobutanoate <= 2-oxovalerate
- ModelSEED rxn40577: 3-Methyl-2-oxobutanoate = 2-Oxovalerate
